MNXR135860: Lysophospholipase L1 (2-acylglycerophosphoglycerol, n-C18:1) (periplasm)

Reaction: sn-glycero-3-phospho-(1'-rac-glycerol) + octadecenoate = 1-Acyl-sn-glycero-3-phosphoglycerol octadec-11-enoyl + H2O
Not balanced or not checked.
Compounds:
- sn-glycero-3-phospho-(1'-rac-glycerol) (MNXM1106891; chebi:84515), C6H14O8P, charge -1, SMILES O=P([O-])(OCC(O)CO)OC[C@H](O)CO
- octadecenoate (MNXM65309; chebi:78049), CO2*, charge -1, SMILES [*]C(=O)[O-]
- 1-Acyl-sn-glycero-3-phosphoglycerol octadec-11-enoyl (MNXM6608; seedM:cpd15324)
- H2O (WATER; mnx:WATER), H2O, charge 0, SMILES [H]O[H]
EC numbers: 3.1.1.5 (lysophospholipase)

The same reaction in each source database:
- ModelSEED rxn08816 (Lysophospholipase L1 (2-acylglycerophosphoglycerol, n-C18:1) (periplasm); LPLIPAL1G181pp; Lysophospholipase L1 (2-acylglycerophosphoglycerol, n-C18:1)): H2O + 1-Acyl-sn-glycero-3-phosphoglycerol octadec-11-enoyl = H+ + Glycerophosphoglycerol + octadecenoate
